UBE2S (Homo sapiens): relations recorded in PhosphoSitePlus

UBE2S has its phosphorylation controlled by AKT1 [PMID 27593939].